Olfr441 (MGI:MGI:3030275)
GO-CAM causal activity model. Organism: Mus musculus.

Annotated activities:
- Or2a54 acts causally upstream of or within G protein-coupled receptor signaling pathway [sequence alignment: PMID 14611657]
- Or2a54 acts causally upstream of or within sensory perception of smell [sequence alignment: PMID 14611657]
- Or2a54 has olfactory receptor activity [sequence alignment: PMID 14611657]
Other statements:
- Or2a54 (located in membrane) [sequence alignment: PMID 14611657]